# ldlr
Organism: Homo sapiens
Source: Surfaceome, functional category of intercellular communication
Parent category: receptor

Members (14):
- LDLR, LRP1, LRP10, LRP11, LRP12, LRP1B, LRP2, LRP3, LRP4, LRP5, LRP6, LRP8, MALRD1, VLDLR